Reaction: choline [side 1] = choline [side 2]
Mass and charge balanced. Transport between compartments.
Compounds:
- choline (MNXM90; chebi:15354), C5H14NO, charge 1, SMILES C[N+](C)(C)CCO

The same reaction in each source database:
- BiGG: Choline C5H14NO [periplasm] = Choline C5H14NO [extracellular]
- BiGG: Choline C5H14NO [mitochondrion] = Choline C5H14NO [cytosol]
- BiGG: Choline C5H14NO [cytosol] = Choline C5H14NO [Golgi]
- BiGG: Choline C5H14NO [nucleus] = Choline C5H14NO [cytosol]
- BiGG: Choline C5H14NO [cytosol] = Choline C5H14NO [endoplasmic reticulum]
- BiGG: Choline C5H14NO [cytosol] = Choline C5H14NO [extracellular]
- BiGG: Choline C5H14NO [model boundary] = Choline C5H14NO [extracellular]
- BiGG: Choline C5H14NO [model boundary] = Choline C5H14NO [cytosol]
- Rhea: choline(out) = choline(in)
- ModelSEED: Choline [inside] = Choline [outside]
- VMH: Choline [cytosol] => Choline [mitochondrion]
- VMH: Choline [extracellular] => Choline [periplasm]
- VMH: Choline [Golgi] => Choline [cytosol]
- VMH: Choline [cytosol] => Choline [nucleus]
- VMH: Choline [endoplasmic reticulum] => Choline [cytosol]
- VMH: Choline [extracellular] => Choline [cytosol]

Names: Choline transport via diffusion (extracellular to periplasm); Choline transport via diffusion (cytosol to mitochondria); Choline intracellular transport; Choline transport, nuclear through pores; Choline uniport; Choline exchange; Sink chol; choline transport via diffusion (extracellular to periplasm); CHLtex; choline transport via diffusion

Source identifiers: BiGG CHLtex, BiGG CHLtm, BiGG CHOLtg, BiGG CHOLtn, BiGG CHOLtr, BiGG CHOLtu, BiGG EX_chol_e, BiGG SK_chol_c, Rhea 32751, ModelSEED rxn08214, VMH CHLtm, VMH CHOLtex, VMH CHOLtg, VMH CHOLtn, VMH CHOLtr, VMH CHOLtu
MetaNetX MNXR198906
